bisphenol A
Schmidtea mediterranea, Comparative Toxicogenomics Database, MeSH C006780

Effects on cell and tissue processes:
- [bisphenol A results in decreased neural tissue regeneration] which results in decreased brain morphogenesis, in Head, Brain, Ganglia (PMID 34791476)
